RSPH14 (Homo sapiens): relations recorded in Comparative Toxicogenomics Database

RSPH14 is affected by aflatoxin B1 [PMID 27153756]; benzo[a]pyrene [PMID 27901495]; benzo[e]pyrene [PMID 30157460]; butanal [PMID 26079696]; disodium selenite [PMID 18175754]; methapyrilene [PMID 30157460]; silicon dioxide [PMID 25895662]; sodium arsenite [PMID 28589171].